1700019G17Rik: innate immunity interactions
Curated in InnateDB. Organism: Mus musculus.

- Complex of 291 interactors (physical association; G3bp1 rna, Mug1 rna, Sepsecs rna, Kif24 rna, Rtn3 rna, Tmem210 rna, Bpifb5 rna, Bcas1 rna, Mamld1 rna, 4933411K16Rik rna, Mfge8 rna, Tead3 rna, Cope rna, P4htm rna, Dnttip1 rna, Rab11fip2 rna, Dnajc10 rna, Src rna, Fbxo28 rna, Fstl4 rna, Mrpl15 rna, Zc3h10 rna, Mob3b rna, Mt4 rna, Bdkrb1 rna, Hmox1 rna, 6030452D12Rik rna, Ubr3 rna, Ikbke rna, Ctnna1 rna, Dcaf7 rna, Kndc1 rna, Camk1g rna, Dcaf5 rna, Hira rna, Ranbp2 rna, Kpnb1 rna, Mink1 rna, BC025446 rna, 1700019G17Rik rna, Ddx17 rna, Taar9 rna, Pgf rna, Mapk8ip2 rna, Rps2 rna, Slc25a4 rna, Chid1 rna, Slc25a1 rna, Pycrl rna, Tmprss3 rna, Gm6460 rna, Draxin rna, Tnxb rna, Fus rna, Rangap1 rna, Stk17b rna, Gtpbp6 rna, Fgfr4 rna, Miox rna, 2310061C15Rik rna, Tnrc6c rna, Nlrc5 rna, Epn1 rna, Dlst rna, Neu1 rna, Asb13 rna, Rere rna, Luc7l2 rna, Srsf1 rna, Ccnc rna, Ebf4 rna, Chd4 rna, Mknk2 rna, Hadh rna, Scarf2 rna, 2310036O22Rik rna, Acsf2 rna, Cxcr4 rna, Ddi2 rna, Mtch2 rna, Zfp692 rna, Ifngr2 rna, March6 rna, Rundc3a rna, Snhg3 rna, Kpna2 rna, Sox15 rna, BC005537 rna, Hdac10 rna, Pcsk7 rna, Npm3 rna, Pfkl rna, Gabarap rna, Serpina10 rna, Ddx51 rna, Sdk2 rna, Csnk1g2 rna, Pi4ka rna, Rnf115 rna, Sumo3 rna, Gnpat rna, Masp2 rna, Tbrg4 rna, Vamp2 rna, Sdf2l1 rna, Alg9 rna, Cth rna, Parvg rna, Tssk5 rna, Sh3rf1 rna, Zranb2 rna, Sec24c rna, Recql5 rna, Psmd6 rna, Parl rna, Rsl24d1 rna, Rnf5 rna, Mdn1 rna, Rab4b rna, Rexo1 rna, Thumpd3 rna, Atp13a2 rna, Pou2af1 rna, Timm23 rna, Chd3 rna, Tmbim6 rna, Ifrd2 rna, Srsf5 rna, Gnas rna, Smg5 rna, Hnrnpab rna, Mal rna, Pex19 rna, Srpr rna, Rnf4 rna, Olfr1163 rna, Traf2 rna, Bap1 rna, Aspa rna, Shisa5 rna, Acaca rna, Ddx50 rna, Olfr684 rna, Rbx1 rna, Coq6 rna, Dtnb rna, Eif4g1 rna, Morc2a rna, Opn5 rna, Anapc2 rna, Lrrc33 rna, Rabggtb rna, Pdia6 rna, Tcf3 rna, Glt8d1 rna, Wdr61 rna, Inhbb rna, Adnp2 rna, Ilf3 rna, Ubp1 rna, Ranbp3 rna, R3hdm1 rna, Mcm7 rna, Xrn2 rna, Hiat1 rna, Mcm4 rna, Pa2g4 rna, P2rx4 rna, Dand5 rna, Slc29a1 rna, Elovl1 rna, Ccna2 rna, Rbm38 rna, Dtymk rna, Appbp2 rna, ORF61 rna, Mef2d rna, Mkrn1 rna, Tkt rna, Ddx49 rna, Dgkz rna, Amy1 rna, Nat10 rna, Ankzf1 rna, Cabin1 rna, Ptp4a2 rna, Lactb2 rna, Pml rna, Imp3 rna, Polr2d rna, Bst2 rna, Emd rna, 2010204K13Rik rna, D4Wsu53e rna, Lrrc71 rna, Rcl1 rna, Arhgap23 rna, Ahcy rna, Bhlhe40 rna, Cyb5r1 rna, Bag3 rna, Ivns1abp rna, Lphn1 rna, Ak2 rna, Spcs3 rna, Tug1 rna, Nedd8 rna, B4galt1 rna, Pitpnm2 rna, 2410001C21Rik rna, Actc1 rna, Rasal1 rna, Rnf123 rna, TDPOZ1 rna, 1300001I01Rik rna, Xrcc6bp1 rna, Rer1 rna, Cyb5b rna, Pcnp rna, Stmn1 rna, Nup62 rna, Gna11 rna, Ncapd2 rna, Dpp7 rna, Vipas39 rna, Arfgap1 rna, Cd72 rna, Mll2 rna, Klhdc2 rna, Mll3 rna, Rmnd1 rna, 2810008D09Rik rna, Wdr77 rna, Slc35c2 rna, Tlk2 rna, Pdcd6 rna, Irf3 rna, Rgl2 rna, Rrnad1 rna, Clk1 rna, BC005624 rna, Zcchc17 rna, Fermt3 rna, Dync1li1 rna, Ing4 rna, Ace rna, Mettl22 rna, Tef rna, Dnaja3 rna, Pafah1b3 rna, Pdcd11 rna, Atp2a1 rna, Sall1 rna, Ctsa rna, Atg4d rna, Rbm6 rna, Slc25a12 rna, Psmb7 rna, Dctn2 rna, Ino80 rna, Chtop rna, Fbxl3 rna, Bmi1 rna, Csnk1d rna, Arl1 rna, Clcn4-2 rna, Tuba3a rna, Oxct1 rna, Trim25 rna, Tbc1d23 rna, Pnp rna, Mbtd1 rna, Trim11 rna, Akt3 rna, Kif1c rna, Prpsap1 rna, Smap2 rna, Larp1 rna, Olfr456 rna, Supt4h1 rna, Spata2 rna, Uhrf1bp1l rna, Sae1 rna). rna immunoprecipitation, B cell, spleen, PMID 23553835